DP2 receptor-mediated response of immune cells in the inflammatory pathway
The prostaglandin D2 receptor 2 pathway in asthma: a key player in airway inflammation. Christian Domingo, et al. Respir Res. 2018;19:189. PMC6162887, F1

Overview of the DP2 receptor-mediated response of immune cells in the inflammatory pathway. Proposed schematic providing an overview of the DP2 receptor-mediated response of various immune cells, including mast cells, TH2 cells, ILC2 and eosinophils, and the subsequent effect on inflammation in the asthmatic airways through increased inflammatory cell chemotaxis and cytokine production. Abbreviations, APC: antigen presenting cell; DP2: prostaglandin D2 receptor 2; IgE: immunoglobulin E; IL: interleukin; ILC2: type 2 innate lymphoid cell; PGD2: prostaglandin D2
